Automatic matches of the figure's words to Homo sapiens gene names (unchecked): TLR4, NLRP3, IL1B, MROS, MTOR, CD36, MERTK, FAS, CIT, CD38
Automatic matches of the figure's words to Mus musculus gene names (unchecked): Tlr4, Nlrp3, Hif1a, fa, epi, Mtor, ac, Cd36, Mertk, Fas, Cit, Cd38

Caption: Complexity emerges after the integration of individual metabolic signaling pathways, the latter discussed and cited in the main text. Depicted are contributions from the extracellular milieu, including stressed, injured, and apoptotic cells (ACs), which are recognized by cell surface receptors such as toll like receptors (TLRs), MerTK (Mer Tyrosine Kinase) and CD36. Contributions of glucose carbons and hypoxia-inducible factors (HIFs) regulate Mф cytokine secretion. Integration of metabolic signaling occurs through the Krebs cycle, electron transport chain (complexes I-IV and ATP synthase), and NAD+ pathways. Fatty acids (FAs) and amino acids (AA) also influx into the axes. Taken together, these key metabolic circuits have the potential to regulate growth factors, cytokine production, and crosstalk between Mфs and neighboring cells. ACO = aconitase. alphaKG = alpha ketoglutarate. AMPK = AMP-activated protein kinase. ARG = arginine. Beta-ox = Beta oxidation. CIT = citrate. CoA = Coenzyme A. CHOL = cholesterol. CPT = carnitine palmitoyltransferase. DAMP = damage associated molecular patterns. EPI = epigenetic. FADH2 = flavin adenine dinucleotide. FFA = free fatty acid. FUM = fumarate. GLU = glucose. G6P = glucose 6-phosphage. GLUT = glucose transporter. IDH = isocitrate dehydrogenase. FABP = fatty acid binding protein. HIF = hypoxia inducible factor. mTOR = mechanistic target of rapamycin. mROS = mitochondrial ROS. NAD = nicotinamide adenine dinucleotide. NO = nitric oxide. PHD = prolyl hydroxylase domain. PPP = pentose phosphate pathway. SLC = solute carrier family. SDH = succinate dehydrogenase. SCOT = succinyl-coenzyme A-oxoacid transferase. SIRT = sirtuins. SUC = succinate. VEGF = vascular endothelial growth factor.
Paper: Macrophage Metabolic Signaling during Ischemic Injury and Cardiac Repair. Edward B. Thorp. Immunometabolism. ;3(2):e210018. PMC8081290, F3
Pathway figure: Integrated working model of key metabolic signaling axes in macrophages (Mфs) during ischemic organ injury and repair
